iEK1008: Thiamine Metabolism
Organism: Mycobacterium tuberculosis H37Rv
3 reactions and 3 genes.

- 4-Amino-2-methyl-5-phosphomethylpyrimidine + ATP => 2-Methyl-4-amino-5-hydroxymethylpyrimidine diphosphate + ADP in the cytosol. Phosphomethylpyrimidine kinase (EC 2.7.4.7), encoded by thiD. MetaNetX MNXR143305.
- 2-Methyl-4-amino-5-hydroxymethylpyrimidine diphosphate + 4-Methyl-5-(2-phosphoethyl)-thiazole + H+ => Diphosphate + Thiamin monophosphate in the cytosol. Thiamine-phosphate diphosphorylase (EC 2.5.1.3), encoded by thiE. Rhea 22328, 22329; KEGG R03223; MetaNetX MNXR104908.
- ATP + Thiamin monophosphate <=> ADP + Thiamine diphosphate in the cytosol. Thiamine-phosphate kinase (EC 2.7.4.16), encoded by thiL. Rhea 15913, 15916; KEGG R00617; MetaNetX MNXR104907.

Genes: thiD, thiL, thiE